Automatic matches of the figure's words to Homo sapiens gene names (unchecked): ANKRD6, ROR2, RAC1, CDC42, RHOA

Caption: Schematic representation of Wnt/planar cell polarity (PCP) establishment, core components and signal transduction pathway. (a) Cell polarity is established in an epithelium based on the gradient of certain signalling molecules, such as Wnt5a ligands. It is mediated by two protein complexes that form on the opposite cell sites, and inter- and intracellular communication between these complexes provides the cells with a planar orientation axis pattern that can extend through the whole tissue. (b) The first complex is formed by a transmembrane frizzled receptor (Fzd) and cadherin EGF LAG seven-pass G-Type receptor (CELSR), which enable intercellular communication and cell–cell connection, and intracellular disheveled (DVL) and ankyrin repeat domain 6 (ANKRD6) proteins, which mediate intracellular signals. Similarly, the second complex is composed of transmembrane CELSR and Vangl planar cell polarity protein (VANGL) and the intracellular Prickle. The intracellular components are essential for negative feedback loops within each cell (they antagonise each other) and for activating signal transduction pathways. (c) Following Wnt ligand binding to Fzd receptor and ROR2 co-receptor, DVL is recruited to the membrane, which activates downstream signalling transductions. The activation signal is then transmitted to the adaptor protein dishevelled associated activator of morphogenesis (DAAM1-2) and small G proteins, such as Rac1, RhoA and Cdc42 as well as Rho-associated coiled kinase (ROCK1/2). The activation of GTPases triggers cytoskeleton rearrangements and activates transcriptions factors, such as c-jun NH2-terminal kinase (JNK) and activator protein1 (AP-1).
Paper: Roles of Non-Canonical Wnt Signalling Pathways in Bone Biology. Jasna Lojk, et al. Int J Mol Sci. 2021 Oct;22(19):10840. PMC8509327, SF2
Pathway figure: Non-Canonical Wnt Signalling Pathways in Bone Biology
